MNXR134518: acyl-CoA:malonyl-CoA C-acyltransferase(decarboxylating, oxoacyl- and

Reaction: acetyl-CoA (MNXM1104266) + malonyl-CoA (MNXM1106093) + 2 NADPH (MNXM738702) = CO2 (MNXM13) + 2 NADP(+) (MNXM5) + Higher fatty acid (MNXM726859) + 2 CoA (MNXM727276)
Not balanced or not checked.
Compounds:
- acetyl-CoA (MNXM1104266; chebi:57288), C23H34N7O17P3S, charge -4, SMILES CC(=O)SCCNC(=O)CCNC(=O)[C@H](O)C(C)(C)COP(=O)([O-])OP(=O)([O-])OC[C@H]1O[C@@H](N2C=NC3=C2N=CN=C3N)[C@H](O)[C@@H]1OP(=O)([O-])[O-]
- malonyl-CoA (MNXM1106093; chebi:57384), C24H33N7O19P3S, charge -5, SMILES CC(C)(COP(=O)([O-])OP(=O)([O-])OC[C@H]1O[C@@H](N2C=NC3=C2N=CN=C3N)[C@H](O)[C@@H]1OP(=O)([O-])[O-])[C@@H](O)C(=O)NCCC(=O)NCCSC(=O)CC(=O)[O-]
- NADPH (MNXM738702; chebi:57783), C21H26N7O17P3, charge -4, SMILES NC(=O)C1=CN([C@@H]2O[C@H](COP(=O)([O-])OP(=O)([O-])OC[C@H]3O[C@@H](N4C=NC5=C4N=CN=C5N)[C@H](OP(=O)([O-])[O-])[C@@H]3O)[C@@H](O)[C@H]2O)C=CC1
- CO2 (MNXM13; chebi:16526), CO2, charge 0, SMILES O=C=O
- NADP(+) (MNXM5; chebi:58349), C21H25N7O17P3, charge -3, SMILES NC(=O)C1=CC=C[N+]([C@@H]2O[C@H](COP(=O)([O-])OP(=O)([O-])OC[C@H]3O[C@@H](N4C=NC5=C4N=CN=C5N)[C@H](OP(=O)([O-])[O-])[C@@H]3O)[C@@H](O)[C@H]2O)=C1
- Higher fatty acid (MNXM726859; seedM:cpd00487), C3H5O2*, charge 0, SMILES [*]CCC(=O)O
- CoA (MNXM727276; chebi:57287), C21H32N7O16P3S, charge -4, SMILES CC(C)(COP(=O)([O-])OP(=O)([O-])OC[C@H]1O[C@@H](N2C=NC3=C2N=CN=C3N)[C@H](O)[C@@H]1OP(=O)([O-])[O-])[C@@H](O)C(=O)NCCC(=O)NCCS
EC numbers: 2.3.1.85 (fatty-acid synthase system)

The same reaction in each source database:
- ModelSEED rxn03515 (acyl-CoA:malonyl-CoA C-acyltransferase(decarboxylating, oxoacyl- and; enoyl-reducing and thioester-hydrolysing)): 2 NADPH + Acetyl-CoA + 2 H+ + Malonyl-CoA = 2 NADP + 2 CoA + CO2 + Higher fatty acid
